EC 2.7.7.28: nucleoside-triphosphate-aldose-1-phosphate nucleotidyltransferase

Reaction catalysed:
- nucleoside triphosphate + alpha-D-aldose 1-phosphate = diphosphate + NDP-hexose
Other names: GDP hexose pyrophosphorylase; GTP:alpha-D-hexose-1-phosphate guanylyltransferase; guanosine diphosphohexose pyrophosphorylase; hexose-1-phosphate guanylyltransferase; hexose 1-phosphate nucleotidyltransferase; hexose nucleotidylating enzyme; NDP-hexose diphosphorylase; NDP-hexose pyrophosphorylase; NTP:hexose-1-phosphate nucleotidyltransferase; nucleoside diphosphohexose pyrophosphorylase; nucleoside-triphosphate-hexose-1-phosphate nucleotidyltransferase
Comments:
- In decreasing order of activity, guanosine, inosine and adenosine diphosphate hexoses are substrates in the reverse reaction, with either glucose or mannose as the sugar.
- Formerly EC 2.7.7.29.
Class: Transferases (EC 2.-.-.-) > Transferring phosphorus-containing groups (EC 2.7.-.-) > Nucleotidyltransferases (EC 2.7.7.-)
